Relations of Homo sapiens UQCRH in Recon X, through Pathway Commons
The pairs below are inferred automatically from reactions and complexes. Any citations are for those, not for the pair itself.

UQCRH catalyses a step that follows the step catalysed by ALDH1B1 [PMID 10453733, 11047755]; ALDH2 [PMID 10453733, 11047755]; ALDH3A2 [PMID 10453733, 11047755]; ALDH7A1 [PMID 10453733, 11047755]; ALDH9A1 [PMID 10453733, 11047755]; CYB5D1 [PMID 18831974]; SUOX [PMID 14729666]; VNN1 [PMID 10453733, 11047755]; VNN2 [PMID 10453733, 11047755]; VNN3P [PMID 10453733, 11047755].
UQCRH catalyses a step that precedes the step catalysed by ALDH1B1 [PMID 10453733, 11047755]; ALDH2 [PMID 10453733, 11047755]; ALDH3A2 [PMID 10453733, 11047755]; ALDH7A1 [PMID 10453733, 11047755]; ALDH9A1 [PMID 10453733, 11047755]; CYB5D1 [PMID 18831974]; SUOX [PMID 14729666]; VNN1 [PMID 10453733, 11047755]; VNN2 [PMID 10453733, 11047755]; VNN3P [PMID 10453733, 11047755].
UQCRH controls consumption of ferrocytochrome c; phenylacetaldehyde [PMID 17379813, 18621017]; phenylacetate [PMID 17379813, 18621017].
UQCRH controls production of ferricytochrome c; phenylacetaldehyde [PMID 17379813, 18621017]; phenylacetate [PMID 17379813, 18621017].
UQCRH is in a complex with CYC1 [PMID 10066163, 14681455, 16937356, 28844695]; UQCR10 [PMID 10066163, 14681455, 16937356, 28844695]; UQCR11 [PMID 10066163, 14681455, 16937356, 28844695]; UQCRB [PMID 10066163, 14681455, 16937356, 28844695]; UQCRC1 [PMID 10066163, 14681455, 16937356, 28844695]; UQCRC2 [PMID 10066163, 14681455, 16937356, 28844695]; UQCRFS1; UQCRQ [PMID 10066163, 14681455, 16937356, 28844695].